A scenario is the conversion of a defined substrate into a defined product. Each reaction list is pooled over the scenarios named above it and their alternative paths, so a single conversion may use only some of its reactions.

Scenario: Galactitol1P to Glyceraldehyde3P and GlyceroneP
  NAD + Galactitol 1-phosphate <=> NADH + H+ + D-Tagatose 6-phosphate (EC 1.1.1.-, 1.1.1.251)
  ATP + D-Tagatose 6-phosphate <=> ADP + H+ + D-Tagatose 1,6-biphosphate (EC 2.7.1.11, 2.7.1.144, 2.7.1.56)
  D-Tagatose 1,6-biphosphate <=> Glycerone-phosphate + Glyceraldehyde3-phosphate (EC 4.1.2.40)

The SEED subsystem above is D-Tagatose and Galactitol Utilization.